CRHBP: pathway-derived functional interactions
Reactome functional interaction network. Organism: Homo sapiens.

- CRHBP is acted on by [expression control] ESR1, ESR2.
- CRHBP is functionally linked, without direction, to [same complex, shared input] CRH.